Text mining of the figure suggests these Homo sapiens genes: IFNG, TNF, TRAF6, TRADD, MYD88, STAT1, STAT3

Caption: Important inflammatory cytokines regulating Th17 differentiation and IL‐17 production via JAK/STAT and non‐JAK pathways. JAK‐dependent cytokines: IL‐6 and IL‐23 promote the differentiation and function of Th17 cells through the JAK/STAT3 signaling pathway. When these cytokines bind to their cellular receptors, they activate associated JAK proteins (JAK1, JAK2, and TYK2), which then phosphorylate the receptors. This creates docking sites for STAT3. Once bound, STAT3 is also phosphorylated by JAKs, allowing it to form dimers and translocate to the nucleus. In the nucleus, STAT3 switches on genes for Th17 development such as RORc, IL‐17, and the IL‐23 receptor (IL‐23R). IL‐23 then binds to his receptor to ensure the Th17 lineage is sustained. Conversely, IFNγ acts as an inhibitor, activating STAT1 to competitively block Th17 differentiation. Non‐JAK‐dependent cytokines: IL‐17, TNF, and IL‐1β do not directly utilize JAKs for signaling. Instead, they activate adaptor proteins such as MyD88, TRAF6/Act1, and RIPK1/TRADD, which lead to the activation of the NF‐κB, MAPKs, and C/EBPs signaling pathways. IL‐1β‐activated NF‐κB and AP‐1 (from MAPKs), work together with STAT3 to drive the full Th17 differentiation program. They enhance the expression of genes like ROR C. IL‐17 and TNF often promote Th17 differentiation indirectly by stimulating other cells (such as monocytes or dendritic cells) to release the primary Th17 polarizing cytokines, IL‐6 and IL‐1β. These pathways are not directly inhibited by JAKi and therefore remain active even in the presence of these drugs. IFN, interferon; IL, interleukin; JAKi, JAK inhibitor
Paper: Positive and Negative Cardiovascular Effects of JAK Inhibitors in Inflammation. Aliki Zavoriti, et al. ACR Open Rheumatol. 2026 Jun;8(6). PMC13270778, F3
Pathway figure: Important inflammatory cytokines regulating Th17 differentiation and IL‐17 production via JAK/STAT and non‐JAK pathways
